# TNFSF13-TNFSF13B complex

Organism: Homo sapiens
Source: CORUM
Cell line: HEK293T cells
Purification: anti tag coimmunoprecipitation; enzyme linked immunosorbent assay
Reference: PMID 12370363

TNFSF13B (BLyS; BAFF) and TNFSF13 (APRIL) not only exist as homotrimeric molecules, both can also form biologically active heterotrimeric complexes that circulate in the serum of patients with systemic immune-based rheumatic diseases. The heterotrimers induced human and murine B cell proliferation at concentrations similar to those observed with recombinant TNFSF13B.

Subunits (2):
- TNFSF13 (TNF superfamily member 13): Tumor necrosis factor ligand superfamily member 13
- TNFSF13B (TNF superfamily member 13b): Tumor necrosis factor ligand superfamily member 13B

Synonyms: APRIL-BLyS complex; APRIL-BAFF complex
Functions: tumor necrosis factor receptor superfamily complex; regulation of B cell proliferation; tumor necrosis factor-mediated signaling pathway; receptor ligand activity
Disease: TNFSF13-TNFSF13B complexes circulate in the serum of patients with systemic immune-based rheumatic diseases (PMID: 12370363).
